Reaction: sn-glycerol 3-phosphate (MNXM66) + a ubiquinone (MNXM731778) = a ubiquinol (MNXM732273) + dihydroxyacetone phosphate (MNXM77)
Not balanced or not checked.
Compounds:
- sn-glycerol 3-phosphate (MNXM66; chebi:57597), C3H7O6P, charge -2, SMILES O=P([O-])([O-])OC[C@H](O)CO
- a ubiquinone (MNXM731778; metacycM:Ubiquinones), C14H17O4*, charge 0, SMILES [*]C/C(C)=C/CC1=C(C)C(=O)C(OC)=C(OC)C1=O
- a ubiquinol (MNXM732273; metacycM:Ubiquinols), C14H19O4*, charge 0, SMILES [*]C/C(C)=C/CC1=C(C)C(O)=C(OC)C(OC)=C1O
- dihydroxyacetone phosphate (MNXM77; chebi:57642), C3H5O6P, charge -2, SMILES O=C(CO)COP(=O)([O-])[O-]

The same reaction in each source database:
- MetaCyc: a ubiquinone + sn-glycerol 3-phosphate => a ubiquinol + glycerone phosphate
- ModelSEED: Glycerol-3-phosphate + Ubiquinones = Glycerone-phosphate + Ubiquinols

Names: sn-glycerol 3-phosphate:ubiquinone oxidoreductase; RXN0-5258.c; RXN0-5258.p; RXN0-5258.d; RXN0-5258.m; RXN0-5258.w; glycerol-3-phosphate dehydrogenase
EC numbers: 1.1.5.3 (glycerol-3-phosphate dehydrogenase)
Source identifiers: MetaCyc RXN0-5260, ModelSEED rxn26180, ModelSEED rxn26187, ModelSEED rxn28691, ModelSEED rxn28692, ModelSEED rxn28693
MetaNetX MNXR123236
